Various types of N-glycan biosynthesis - Homo sapiens (human)
KEGG pathway hsa00513
Organism: Homo sapiens (human) (Eukaryotes > Animals > Mammals > Primates)
Class: Metabolism > Glycan biosynthesis and metabolism

[Reactions]
(Glc)3 (GlcNAc)2 (Man)9 (PP-Dol)1 + Protein asparagine => Dolichyl diphosphate + (Glc)3 (GlcNAc)2 (Man)9 (Asn)1. Protein asparagine + G00008 <=> Dolichyl diphosphate + G00009 (R05976, EC 2.4.99.18). Catalysed by dolichyl-diphosphooligosaccharide---protein glycosyltransferase subunit 4: OST4 (100128731); dolichyl-diphosphooligosaccharide---protein glycosyltransferase: STT3B (201595), STT3A (3703); dolichyl-diphosphooligosaccharide---protein glycosyltransferase subunit 1 (ribophorin I): RPN1 (6184); dolichyl-diphosphooligosaccharide---protein glycosyltransferase subunit 2 (ribophorin II): RPN2 (6185); dolichyl-diphosphooligosaccharide---protein glycosyltransferase subunit DAD1/OST2: DAD1 (1603); dolichyl-diphosphooligosaccharide---protein glycosyltransferase subunit 3/6: TUSC3 (7991); dolichyl-diphosphooligosaccharide---protein glycosyltransferase subunit DDOST/WBP1: DDOST (1650); dolichyl-diphosphooligosaccharide---protein glycosyltransferase subunit MAGT1/TUSC3: TUSC3 (7991), MAGT1 (84061); oligosaccharyltransferase complex subunit OSTC: OSTC (58505), OSTCP2 (646567); transmembrane protein 258: TMEM258 (746); dolichyl-diphosphooligosaccharide--protein glycosyltransferase subunit KCP2: KRTCAP2 (200185).
(GlcNAc)2 (Man)9 (Asn)1 => (GlcNAc)2 (Man)8 (Asn)1. H2O + G00011 <=> D-Mannose + G10694 (R06722, EC 3.2.1.209). Catalysed by endoplasmic reticulum Man9GlcNAc2 1,2-alpha-mannosidase: MAN1B1 (11253).
(GlcNAc)2 (Man)8 (Asn)1 => (GlcNAc)2 (Man)5 (Asn)1. G10694 + 3 H2O <=> G00012 + 3 D-Mannose (R12479, EC 3.2.1.113). Catalysed by mannosyl-oligosaccharide alpha-1,2-mannosidase: MAN1A2 (10905), MAN1B1, MAN1A1 (4121), MAN1C1 (57134).
(GlcNAc)2 (Man)5 (Asn)1 => (GlcNAc)3 (Man)5 (Asn)1. UDP-N-acetyl-D-glucosamine + G00012 <=> UDP + G00013 (R05983, EC 2.4.1.101). Catalysed by alpha-1,3-mannosyl-glycoprotein beta-1,2-N-acetylglucosaminyltransferase: MGAT1 (4245).
(GlcNAc)3 (Man)5 (Asn)1 => (GlcNAc)3 (Man)3 (Asn)1. G00013 + 2 H2O <=> G00014 + 2 alpha-D-Mannose (R05984, EC 3.2.1.114). Catalysed by alpha-mannosidase II: MAN2A2 (4122), MAN2A1 (4124).
(GlcNAc)3 (Man)3 (Asn)1 => (GlcNAc)4 (Man)3 (Asn)1. UDP-N-acetyl-D-glucosamine + G00014 <=> UDP + G00015 (R05985, EC 2.4.1.143). Catalysed by alpha-1,6-mannosyl-glycoprotein beta-1,2-N-acetylglucosaminyltransferase: MGAT2 (4247).
(GlcNAc)4 (Man)3 (Asn)1 => Core fucose. GDP-L-fucose + G00015 <=> GDP + Core fucose (R05988, EC 2.4.1.68). Catalysed by glycoprotein 6-alpha-L-fucosyltransferase: FUT8 (2530).
Core fucose => (Gal)2 (GlcNAc)4 (LFuc)1 (Man)3 (Asn)1. 2 UDP-D-galactose + Core fucose <=> 2 UDP + G00017 (R05989, EC 2.4.1.38). Catalysed by beta-1,4-galactosyltransferase 1: B4GALT1 (2683); beta-1,4-galactosyltransferase 2: B4GALT2 (8704); beta-1,4-galactosyltransferase 3: B4GALT3 (8703).
(GlcNAc)3 (Man)3 (Asn)1 => (GlcNAc)3 (LFuc)1 (Man)3 (Asn)1. GDP-L-fucose + G00014 <=> GDP + G10770 (R09319, EC 2.4.1.68). Catalysed by glycoprotein 6-alpha-L-fucosyltransferase: FUT8.
(Gal)1 (GlcNAc)3 (LFuc)1 (Man)3 (Asn)1 => (Gal)1 (GlcNAc)2 (LFuc)1 (Man)3 (Asn)1. G13057 + H2O <=> N-Acetyl-D-glucosamine + G13058 (R09323, EC 3.2.1.52). Catalysed by hexosaminidase: HEXD (284004).
UDP-N-acetyl-D-glucosamine + N-Acetyl-D-glucosaminyldiphosphodolichol <=> UDP + N,N'-Chitobiosyldiphosphodolichol (R05970, EC 2.4.1.141). Catalysed by beta-1,4-N-acetylglucosaminyltransferase: ALG13 (79868); beta-1,4-N-acetylglucosaminyltransferase: ALG14 (199857).
GDP-D-mannose + N,N'-Chitobiosyldiphosphodolichol <=> GDP + G00003 (R05972, EC 2.4.1.142). Catalysed by beta-1,4-mannosyltransferase: ALG1 (56052).
GDP-D-mannose + G00003 <=> GDP + G00004 (R05973, EC 2.4.1.132). Catalysed by alpha-1,3/alpha-1,6-mannosyltransferase: ALG2 (85365).
UDP-N-acetyl-D-glucosamine + G00015 <=> UDP + G00020 (R05987, EC 2.4.1.145). Catalysed by alpha-1,3-mannosylglycoprotein beta-1,4-N-acetylglucosaminyltransferase A/B: MGAT4B (11282), MGAT4A (11320), MGAT4D (152586).
G00005 + GDP-D-mannose <=> G10526 + GDP (R06127, EC 2.4.1.131). Catalysed by alpha-1,2-mannosyltransferase: ALG11 (440138).
G10526 + GDP-D-mannose <=> G00006 + GDP (R06128, EC 2.4.1.131). Catalysed by alpha-1,2-mannosyltransferase: ALG11.
GDP-D-mannose + G00004 <=> GDP + G00005 (R06238, EC 2.4.1.257). Catalysed by alpha-1,3/alpha-1,6-mannosyltransferase: ALG2.
Dolichyl phosphate D-mannose + G00006 <=> Dolichyl phosphate + G10595 (R06258, EC 2.4.1.258). Catalysed by alpha-1,3-mannosyltransferase: ALG3 (10195).
Dolichyl phosphate D-mannose + G10596 <=> Dolichyl phosphate + G10597 (R06260, EC 2.4.1.260). Catalysed by alpha-1,6-mannosyltransferase: ALG12 (79087).
Dolichyl phosphate D-mannose + G10597 <=> Dolichyl phosphate + G00007 (R06261, EC 2.4.1.261). Catalysed by alpha-1,2-mannosyltransferase: ALG9 (79796).

[Interactions and regulation]
MAN1B1 is linked to MAN1A2/MAN1A1/MAN1C1 (relation type not given).
MAN1A2/MAN1A1/MAN1C1 is linked to MGAT1 (relation type not given).
MGAT1 is linked to MAN2A2/MAN2A1 (relation type not given).
MAN2A2/MAN2A1 is linked to MGAT2 (relation type not given).

[Other genes on the map]
MGAT4C (25834): MGAT4 family member C [K13748; EC 2.4.1.201, 2.4.1.145]
B4GALNT3 (283358): beta-1,4-N-acetyl-galactosaminyltransferase 3 [K09656; EC 2.4.1.244]
HEXA (3073): hexosaminidase subunit alpha [K12373; EC 3.2.1.52]
HEXB (3074): hexosaminidase subunit beta [K12373; EC 3.2.1.52]
B4GALNT4 (338707): beta-1,4-N-acetyl-galactosaminyltransferase 4 [K09657; EC 2.4.1.244]
CHST8 (64377): carbohydrate sulfotransferase 8 [K09672; EC 2.8.2.-]
ST3GAL3 (6487): ST3 beta-galactoside alpha-2,3-sialyltransferase 3 [K00781; EC 2.4.3.6]
CHST9 (83539): carbohydrate sulfotransferase 9 [K09673; EC 2.8.2.-]

[Modules complete in this genome]
N-glycosylation by oligosaccharyltransferase (M00072)

[References]
Munro S. What can yeast tell us about N-linked glycosylation in the Golgi apparatus?
Dean N. Asparagine-linked glycosylation in the yeast Golgi.
Herscovics A. Processing glycosidases of Saccharomyces cerevisiae.
Wang XH et al. MNN6, a member of the KRE2/MNT1 family, is the gene for mannosylphosphate transfer in Saccharomyces cerevisiae.
Rayner JC and Munro S. Identification of the MNN2 and MNN5 mannosyltransferases required for forming and extending the mannose branches of the outer chain mannans of Saccharomyces cerevisiae.
Jungmann J et al. The Saccharomyces cerevisiae protein Mnn10p/Bed1p is a subunit of a Golgi mannosyltransferase complex.
Nakanishi-Shindo Y et al. Structure of the N-linked oligosaccharides that show the complete loss of alpha-1,6-polymannose outer chain from och1, och1 mnn1, and och1 mnn1 alg3 mutants of Saccharomyces cerevisiae. J Biol Chem 268:26338-45 (1993)
Gomord V et al. Plant-specific glycosylation patterns in the context of therapeutic protein production.
